Curated chemical-gene interactions, Comparative Toxicogenomics Database
Organism: Mus musculus

Effects on cell and tissue processes:
- [Podophyllotoxin affects amino acid metabolic process] which results in increased abundance of the compound, in Heart (PMID 39706312)

Compound: methionine sulfone (MeSH C018332)
